Mitochondrial citrate transport protein  (Mitochondrial citrate transport protein, UniProt Q6LAP8)

Organism: Homo sapiens

Transport
Citric acid: Cytosol <= Mitochondrial Matrix; transporter in Mitochondrial Inner Membrane